CDKN2A: innate immunity interactions
Curated in InnateDB. Organism: Homo sapiens.

- CDKN2A interacts with CRELD2 (physical association). coimmunoprecipitation, epithelial cell, embryonic kidney cell line, PMID 21988832; affinity chromatography technology, PMID 21988832
- CDKN2A interacts with DEAF1 (physical association). coimmunoprecipitation, epithelial cell, embryonic kidney cell line, PMID 21988832; affinity chromatography technology, PMID 21988832
- CDKN2A interacts with HNRNPU (physical association). coimmunoprecipitation, epithelial cell, embryonic kidney cell line, PMID 21988832; affinity chromatography technology, PMID 21988832
- CDKN2A interacts with TDRD7 (physical association). coimmunoprecipitation, epithelial cell, embryonic kidney cell line, PMID 21988832; affinity chromatography technology, PMID 21988832
- CDKN2A interacts with ZBTB17 (physical association). anti tag coimmunoprecipitation, epithelial cell, cervical cancer cell line, PMID 19901969
- CDKN2A physically interacts with MAPK8 (physical interaction). anti tag coimmunoprecipitation, melanoma cell line, PMID 16007099; gst pull down, PMID 16007099; two hybrid, PMID 16007099; pull down, PMID 16007099
- Complex of 3 interactors (physical association). anti bait coimmunoprecipitation, epithelial cell, large cell lung cancer cell line, PMID 19901969
- EP300 interacts with CDKN2A (physical association; CDKN2A dna). chromatin immunoprecipitation assays, T cell, T-lymphocyte cell line, PMID 15286281
- EZH2 interacts with CDKN2A (physical association; CDKN2A dna). chromatin immunoprecipitation assay, eosinophilic leukemia cell line, PMID 25955299
- MAPK10 physically interacts with CDKN2A (physical interaction). anti tag coimmunoprecipitation, melanoma cell line, PMID 16007099; gst pull down, PMID 16007099; pull down, PMID 16007099; two hybrid, PMID 16007099
- TP53 physically interacts with CDKN2A (physical interaction). coimmunoprecipitation, fibroblast, fibroblast cell line, PMID 10706102